Automatic matches of the figure's words to Homo sapiens gene names (unchecked): CASP5, CASP4, CASP3, CASP12, CASP8, CASP10, CASP9, CASP2, CASP14, CASP7, CASP1, CASP6

Caption: Fig. 8. Steps in the regulation of apoptosis by PKCδ. (1) PKCδ is translocated to the nucleus. We have shown previously that expression of KN PKCδ inhibits an early event in the apoptotic pathway that occurs at, or prior to, the mitochondria (). Our current studies suggest that this PKCδ-dependent event occurs in the nucleus, and that it may regulate entry into the apoptotic pathway. We show that PKCδ is translocated into the nucleus during apoptosis, and that nuclear PKCδ activity is required for apoptosis. (2) PKCδ functions in the nucleus to regulate apoptosis. Expression of GFP–CFδ, which localizes to the nucleus, induces apoptosis, whereas nuclear expression of GFP–KN-CFδ blocks apoptosis. These studies suggest that nuclear PKCδ can regulate the cytosolic apoptotic machinery, resulting in caspase activation and DNA fragmentation. One possibility is that nuclear PKCδ may regulate the expression or activity of key apoptotic molecules which act at, or upstream of the mitochondria. (3) Caspase cleavage of PKCδ facilitates nuclear translocation and amplifies the apoptotic pathway. Our data show that caspase cleavage of PKCδ facilitates its nuclear import, hence caspase cleavage of PKCδ may function to amplify the apoptotic response by enabling rapid import of PKCδ into the nucleus of apoptotic cells.
Paper: Nuclear import of PKCδ is required for apoptosis: identification of a novel nuclear import sequence. Tracie A. DeVries, et al. EMBO J. 2002 Nov 15;21(22):6050-6060. PMC137198, F8
Pathway figure: Nuclear import of PKCD is required for apoptosis: identification of a novel nuclear import sequence
